Pathway figure: Development of the intracellular signalling mechanisms involved in smooth muscle contraction and relaxation, between 1975 and 2005
Paper: Pharmacology of intracellular signalling pathways. Stefan R Nahorski. Br J Pharmacol. 2006 Jan;147(Suppl 1):S38-S45. PMC1760751, Figure 2

Caption: Development of the intracellular signalling mechanisms involved in smooth muscle contraction and relaxation, between 1975 and 2005. In 1975 (a), acetylcholine (ACh) activated a muscarinic receptor (M) in the smooth muscle cell membrane, causing a rise in the intracellular concentration of free calcium and hence contraction of the smooth muscle. After 30 years (b), this simple pathway has at least six identified components (blue arrows) and there are other, separate, pathways (such as those initiated through G12/13, yellow arrows) that influence the final cellular response. Note that PKA and PKG (red arrows) exert inhibition of both the Gq/11/PLC (blue) pathway and the G12/13/Rho (yellow) pathway. M3, M3 muscarinic acetylcholine receptor; PLC, phospholipase C; PKC, protein kinase C; PKA, protein kinase A; PKG, protein kinase G; Ins(1,4,5)P3, inositol (1,4,5) trisphosphate; CaM, calmodulin; CPI-17, smooth muscle-specific phosphopeptide; MLC, myosin light chain; MLCK, myosin light chain kinase; MLCP, myosin light chain phosphatase; HSP-20, heat shock protein 20. Adapted from .
